lichenan 6-phoshate (cpd16192) in ModelSEED biochemistry

Synonyms: lichenan-6-phoshate

Formed in:
- Lichenan [inside] + Lic-EIIBC-phosphate [outside] <=> Lic-EIIBC [outside] + lichenan 6-phoshate [outside] (rxn11127)
Consumed in:
- H2O + lichenan 6-phoshate <=> D-Glucose + D-glucose-6-phosphate (rxn11128)